SMK_box_riboswitch regulon
Lactobacillus acidophilus NCFM, RegPrecise 3

Biological process: Methionine metabolism
Effector: S-adenosylmethionine
Regulator family: RF01767
Regulog: SMK_box_riboswitch - Lactobacillaceae
Regulator type: RNA regulatory element
Size: 1 genes in 1 operons
Method: comparative genomics reconstruction; positions are relative to the first gene's start codon

Regulated operons:
Operon metK
  Element: TTATCGGTTCAAGTC... at -89 (score 61.7)
  metK (LBA1622): S-adenosylmethionine synthetase (EC 2.5.1.6)
